DNM1L (Homo sapiens): relations recorded in PhosphoSitePlus

DNM1L has its phosphorylation controlled by ABL1 [PMID 29022905]; AKT1 [PMID 17494752, 17924679, 18088087, 18187866, 18234856, 18669648 and 114 more]; CDK1 [PMID 17494752, 17924679, 18088087, 18187866, 18234856, 18669648 and 114 more]; CDK2 [PMID 17494752, 17924679, 18088087, 18187866, 18234856, 18669648 and 114 more]; CDK5 [PMID 17494752, 17924679, 18088087, 18187866, 18234856, 18669648 and 114 more]; GSK3B [PMID 17494752, 17924679, 18088087, 18187866, 18234856, 18669648 and 116 more]; LRRK2 [PMID 23813973]; MAPK1 [PMID 17494752, 17924679, 18088087, 18187866, 18234856, 18669648 and 114 more]; MAPK3 [PMID 17494752, 17924679, 18088087, 18187866, 18234856, 18669648 and 114 more]; PIM1 [PMID 17553808, 18838687, 21646527, 23185298, 23979843, 24561342 and 48 more]; PRKAA1 [PMID 17553808, 18838687, 21646527, 23185298, 23979843, 24561342 and 48 more]; PRKACA [PMID 17553808, 18838687, 21646527, 23185298, 23979843, 24561342 and 48 more]; PRKCD [PMID 17494752, 17924679, 18088087, 18187866, 18234856, 18669648 and 114 more]; PRKD1 [PMID 17553808, 18838687, 21646527, 23185298, 23979843, 24561342 and 48 more].